mel-22 (WB:WBGene00003205)
Organism: Caenorhabditis elegans
Type: Gene Ontology causal activity model

Annotated activities:
- WBGene00003205 acts causally upstream of or within embryo development ending in birth or egg hatching [PMID 3224814]